MNXR99547: Enterobactin Fe(III) binding (spontaneous)

Reaction: Fe(3+) (MNXM1370984) + enterobactin (MNXM883) = 5 H(+) (MNXM1) + Fe-enterobactin (MNXM730707)
Mass and charge balanced.
Compounds:
- Fe(3+) (MNXM1370984; chebi:29034), Fe, charge 3, SMILES [Fe+3]
- enterobactin (MNXM883; chebi:77805), C30H26N3O15, charge -1, SMILES O=C(N[C@H]1COC(=O)[C@@H](NC(=O)C2=CC=CC(O)=C2O)COC(=O)[C@@H](NC(=O)C2=C(O)C(O)=CC=C2)COC1=O)C1=CC=CC(O)=C1[O-]
- H(+) (MNXM1; mnx:PROTON), H, charge 1, SMILES [H+]
- Fe-enterobactin (MNXM730707; biggM:feenter), C30H21FeN3O15, charge -3, SMILES O=C1N[C@H]2COC(=O)[C@@H]3COC(=O)[C@H](COC2=O)NC(=O)C2=C4O[Fe-3]56(OC7=CC=CC1=C7O5)(OC1=CC=CC(=C1O6)C(=O)N3)OC4=CC=C2

The same reaction in each source database:
- BiGG FEENTERexs (Enterobactin Fe(III) binding (spontaneous)): Fe-enterobactin = Enterochelin + Iron (Fe3+)
